Organism: Homo sapiens
Source: DisGeNet, disease

Members (4):
- CALCA, RARA, RARB, RXRA

Category: Sciatic Nerve Palsy